MNXR196826: reaction in the MetaNetX namespace

Reaction: NADH + H(+) + indole + O2 = indolin-3-one + NAD(+) + H2O
Mass and charge balanced.
Compounds:
- NADH (MNXM10; chebi:57945), C21H27N7O14P2, charge -2, SMILES NC(=O)C1=CN([C@@H]2O[C@H](COP(=O)([O-])OP(=O)([O-])OC[C@H]3O[C@@H](N4C=NC5=C4N=CN=C5N)[C@H](O)[C@@H]3O)[C@@H](O)[C@H]2O)C=CC1
- H(+) (MNXM1; mnx:PROTON), H, charge 1, SMILES [H+]
- indole (MNXM735090; chebi:16881), C8H7N, charge 0, SMILES C1=CC2=C(C=C1)NC=C2
- O2 (MNXM735438; chebi:15379), O2, charge 0, SMILES O=O
- indolin-3-one (MNXM1368772; chebi:51628), C8H7NO, charge 0, SMILES O=C1CNC2=C1C=CC=C2
- NAD(+) (MNXM8; chebi:57540), C21H26N7O14P2, charge -1, SMILES NC(=O)C1=CC=C[N+]([C@@H]2O[C@H](COP(=O)([O-])OP(=O)([O-])OC[C@H]3O[C@@H](N4C=NC5=C4N=CN=C5N)[C@H](O)[C@@H]3O)[C@@H](O)[C@H]2O)=C1
- H2O (WATER; mnx:WATER), H2O, charge 0, SMILES [H]O[H]

The same reaction in each source database:
- ModelSEED rxn43926: NADH + O2 + H+ + indol = H2O + NAD + Indoxyl
